malate permease and related proteins
KEGG ortholog K24180
Symbol: mleP

Functional classification:
  KEGG Orthology (KO) > Brite Hierarchies > Protein families: signaling and cellular processes > Transporters
  Transporters > Other transporters > Electrochemical potential-driven transporters

Genes in model organisms:
  Pseudomonas aeruginosa PAO1: PA0188, PA1735
  Synechocystis sp. PCC 6803: slr1864

Cross-references:
  COG: COG0679
  TC: 2.A.69.4

References:
  Labarre C et al. Cloning and characterization of the genes encoding the malolactic enzyme and the malate permease of Leuconostoc oenos. Appl Environ Microbiol 62:1274-82 (1996) PMID:8919788
